Art2b (MGI:MGI:107545)
Organism: Mus musculus
Type: Gene Ontology causal activity model

Annotated activities:
- Art2b has NAD+-protein-arginine ADP-ribosyltransferase activity [direct assay: PMID 9914505]
Other statements:
- Art2b (located in extrinsic component of plasma membrane) [author statement supported by traceable reference: PMID 7547715]
- Art2b (located in membrane) [author statement supported by traceable reference: PMID 8631807]